RNVU1-8 (Homo sapiens): relations recorded in Comparative Toxicogenomics Database

RNVU1-8 is affected by birabresib [PMID 35486664].